Meprobamate
Rattus norvegicus, Comparative Toxicogenomics Database, MeSH D008620

Effects on cell and tissue processes:
- Meprobamate affects oxidative phosphorylation, in Brain (PMID 6686465)
